capsiconiate biosynthesis

5 reactions in ModelSEED biochemistry, ordered through shared intermediates.

1. RXN-8926.c (rxn25238): 3 H2O + H+ + Isobutyryl-CoA + 2 Malonyl-acyl-carrierprotein- <=> 4 O2 + CoA + 2 ACP + 8-Methyl-6-nonenoic acid
2. RXN-9719.c (rxn25787): H2O + capsiconiate => H+ + Coniferol + 8-Methyl-6-nonenoic acid. dG'0 -4.1 +/- 0.6 kcal/mol (eQuilibrator)
3. coniferyl alcohol:NADP+ oxidoreductase (rxn01887): NADP + Coniferol <=> NADPH + H+ + Ferulaldehyde. EC 1.1.1.194, 1.1.1.195; dG'0 0.8 +/- 0.7 kcal/mol (openTECR)
4. Coniferyl aldehyde:NADP+ oxidoreductase (CoA-feruloylating) (rxn01570): NADP + CoA + Ferulaldehyde <=> NADPH + H+ + Feruloyl-CoA. EC 1.2.1.44; dG'0 0.0 +/- 0.5 kcal/mol (eQuilibrator)
5. unnamed reaction (rxn41088): 9 NADPH + 8 H+ + Isobutyryl-CoA + 2 Malonyl-acyl-carrierprotein- <=> 5 H2O + 9 NADP + CoA + 2 ACP + 8-Methyl-6-nonenoic acid

Classes: Alkaloid Biosynthesis; Nitrogen-Containing Secondary Compound Biosynthesis; Secondary Metabolite Biosynthesis